Organism: Homo sapiens

Regulation collected from pathway and interaction resources:
1. MYC (Myc proto-oncogene protein) inhibits [this gene product] [SPIKE; PMID 17093053]
2. SMAD3 (SMAD family member 3) induces transcription of [this gene product] [NTNU.Curated, RegNetwork, TRED, TRRUST, DoRothEA confidence A; PMID 11571638]
3. SMAD4 (SMAD family member 4) induces transcription of [this gene product] [ExTRI, NTNU.Curated, RegNetwork, TRED, TRRUST, DoRothEA confidence A; PMID 11571638]
4. YAP1 (Transcriptional coactivator YAP1) induces transcription of [this gene product] [SIGNOR; PMID 23038772]
5. Binding partners, no direction known: ADAM12 [HPRD, Lit-BM-17; PMID 15574124]; INHBA [HINT, HPRD; PMID 18768470, 11459787]

Intercellular roles and location: extracellular, intracellular, ligand, secreted

Target: FSTL3
Identifier: O95633
Protein name: Follistatin-related protein 3